MtETC in M2 macrophage polarization
Mitochondrial electron transport chain in macrophage reprogramming: Potential role in antibacterial immune response. Manmohan Kumar, et al. Curr Res Immunol. 2024;5(NA). PMC10987323, F10

Role of mtETC in M2 macrophage polarization. IL-4 and IL-13 stimulate reprogramming of macrophages toward the pro-inflammatory phenotype. During this metabolic reprogramming, the TCA cycle remains intact and supplies an ample number of electrons at mtETC, particularly at C I and C II. The electrons flow from C I to C IV in a sequential manner (known as FET; see abbreviations below), which results in ATP production by OXPHOS, and low mtROS production as well. M2 macrophages do not rely on glycolysis as long as OXPHOS is intact; these cells express PFKFB1 which efficiently catalyses fructose 2,6-BisP to fructose-6-phosphate, eventually reducing the glycolytic rate. In addition, the activity of oxidative PPP is also reduced due to enhanced expression of CARKL, and the generated products are utilized for nucleotide production and UDP-GlcNAc synthesis. UDP-GlcNAc is crucial for N-glycosylation for several cell surface proteins in M2 macrophages. Glucose is utilized for UDP-GlcNAc as well. Besides glutaminolysis, the synthesis of glutamine is also enhanced via the upregulation of glutamine synthetase, and glutamine is crucial for the synthesis of UDP-GlcNAc. M2 macrophages rely on fatty acid oxidation, and CD36 expression level is enhanced in M2 macrophages which facilitates increased uptake of fatty acids. CPT1 translocates fatty acids from the cytosol in the mitochondria for its oxidation which yields Acetyl CoA (shown by broken black arrow) that enters into the TCA cycle. IL-4 and IL-13 stimulation triggers PGC-1β and STAT6 phosphorylation that induces expression of nuclear receptor PPARγ. PPARγ stimulates the expression of CD36, and PGC-1β co-activates STAT6 transcription. Glutaminolysis is enhanced in M2 macrophages which elevates the levels of α-ketoglutarate via GLS. M2 macrophages express Arginase 1 that catalyses conversion of arginine to L-ornithine and urea. L-ornithine is further metabolized by ODC which yields L-proline and polyamines, the latter molecules are crucial for tissue repair. The black solid arrows represent the movement of substrates, the broken blue arrows represent the activation of enzymatic and signaling pathways in M2 macrophages, the broken red line represent the inhibition of the enzymes/pathways in M2 macrophages. The abbreviations used are: IL-4R, IL-4 receptor; CD36, cluster of differentiation 36; CPT1, carnitine palmitoyltransferase I, PFKFB1, 6-phosphofructo-2-kinase/fructose-2,6-bisphosphatase 1, PPARγ, peroxisome proliferator-activated receptor γ; PGC-1β, PPARγ coactivator-β; Arg1, Arginase 1; STAT6, signal transducer and activator of transcription 6; GS, glutamine synthetase; GLS, glutaminase; FET, forward electron transfer. (For interpretation of the references to colour in this figure legend, the reader is referred to the Web version of this article.)

Possible Homo sapiens genes, matched automatically to the figure's text: IL4R, STAT6, CD36, PFKFB1, F2, MTOR, GLS
